7-dimethylamino-4-methylcoumarin
Xenopus laevis, Comparative Toxicogenomics Database, MeSH C092582

Interactions in context:
- 7-dimethylamino-4-methylcoumarin inhibits the reaction [[6-fluorotestosterone co-treated with Norgestrel] binds to and results in increased activity of AR.L protein] (PMID 33049310)
- 7-dimethylamino-4-methylcoumarin binds to and results in increased activity of ESR1.L protein (PMID 33049310)
- 7-dimethylamino-4-methylcoumarin binds to and results in increased activity of ESR2.L protein (PMID 33049310)
